# Cobalamin - Bacteroidaceae

Organism: Bacteroidaceae
Source: RegPrecise 3
Regulator type: RNA regulatory element
Genomes: Bacteroides thetaiotaomicron VPI-5482 (22 genes); Bacteroides fragilis NCTC 9343 (29 genes); Bacteroides ovatus ATCC 8483 (25 genes); Bacteroides uniformis ATCC 8492 (26 genes); Bacteroides vulgatus ATCC 8482 (21 genes); Bacteroides stercoris ATCC 43183 (22 genes); Bacteroides eggerthii DSM 20697 (14 genes); Bacteroides dorei DSM 17855 (18 genes); Bacteroides plebeius DSM 17135 (21 genes); Bacteroides cellulosilyticus DSM 14838 (26 genes); Bacteroides coprophilus DSM 18228 (15 genes)

Regulated gene orthologs, most conserved first:
- btuB1 (Outer membrane vitamin B12 receptor BtuB): 11 of 11 genomes (BT1489, BF1583, BACOVA_04219, BACUNI_04579, BVU_2057, BACSTE_00919, BACEGG_02215, BACDOR_03419, BACPLE_00041, BACCELL_01030, BACCOPRO_03547)
- nrdD (Ribonucleotide reductase of class III (anaerobic), large subunit (EC 1.17.4.2)): 7 of 11 genomes (BT1998, BF3484, BACOVA_01422, BVU_1654, BACDOR_00281, BACPLE_03828, BACCOPRO_02553)
- nrdG (Ribonucleotide reductase of class III (anaerobic), activating protein (EC 1.97.1.4)): 7 of 11 genomes (BT1999, BF3485, BACOVA_01423, BVU_1653, BACDOR_00280, BACPLE_03827, BACCOPRO_02554)
- btuB2 (Outer membrane vitamin B12 receptor BtuB): 7 of 11 genomes (BT1953, BACOVA_04705, BACUNI_02893, BACSTE_00795, BACEGG_00937, BACPLE_02589, BACCOPRO_02034)
- btuF2 (Vitamin B12 ABC transporter, B12-binding component BtuF1): 7 of 11 genomes (BT1952, BACOVA_04704, BACUNI_02892, BACSTE_00794, BACEGG_00938, BACPLE_02590, BACCOPRO_02035)
- btuC2 (Vitamin B12 ABC transporter, permease component BtuC1): 7 of 11 genomes (BT1951, BACOVA_04703, BACUNI_02891, BACSTE_00793, BACEGG_00939, BACPLE_02591, BACCOPRO_02036)
- btuF1 (Vitamin B12 ABC transporter, B12-binding component BtuF1): 7 of 11 genomes (BVU_3091, BACSTE_00917, BACEGG_02217, BACDOR_02884, BACPLE_03023, BACCELL_01028, BACCOPRO_03545)
- btuC1 (Vitamin B12 ABC transporter, permease component BtuC1): 7 of 11 genomes (BVU_2054, BACSTE_00916, BACEGG_02218, BACDOR_03415, BACPLE_03022, BACCELL_01027, BACCOPRO_03544)
- pccC (Biotin carboxylase of propionyl-CoA carboxylase (EC 6.3.4.14)): 6 of 11 genomes (BT1915, BF3337, BACOVA_01465, BACUNI_02911, BVU_3104, BACCELL_00563)
- pccA (Biotin carboxyl carrier protein of propionyl-CoA carboxylase): 6 of 11 genomes (BT1916, BF3338, BACOVA_01464, BACUNI_02910, BVU_3103, BACCELL_00562)
- pccB (Propionyl-CoA carboxylase beta chain (EC 6.4.1.3)): 6 of 11 genomes (BT1917, BF3339, BACOVA_01463, BACUNI_02909, BVU_3102, BACCELL_00561)
- btuD2 (Vitamin B12 ABC transporter, ATPase component): 6 of 11 genomes (BT1950, BACOVA_04702, BACUNI_02890, BACSTE_00792, BACEGG_00940, BACPLE_02592)
- cbiK (Sirohydrochlorin cobaltochelatase CbiK (EC 4.99.1.3)): 6 of 11 genomes (BF2540, BACUNI_02915, BVU_3107, BACSTE_00636, BACDOR_02870, BACCELL_04589)
- BT1483 (two-component system sensor histidine kinase): 6 of 11 genomes (BACUNI_01435, BVU_4096, BACSTE_01770, BACEGG_02061, BACDOR_00736, BACCELL_05151)
- btuB4 (B12-regulated TonB-dependent outer membrane receptor): 5 of 11 genomes (BF2539, BACUNI_02921, BVU_3110, BACSTE_00635, BACDOR_02883)
- btuD1 (Putative vitamin B12 ABC transporter, ATP-binding protein): 5 of 11 genomes (BVU_2053, BACDOR_03414, BACPLE_03021, BACCELL_01026, BACCOPRO_03543)
- nrdA (Ribonucleotide reductase of class Ia (aerobic), alpha subunit (EC 1.17.4.1)): 4 of 11 genomes (BF2713, BVU_3098, BACDOR_02878, BACCELL_04148)
- nrdB (Ribonucleotide reductase of class Ia (aerobic), beta subunit (EC 1.17.4.1)): 4 of 11 genomes (BF2714, BVU_3097, BACDOR_02879, BACCELL_04146)
- cbtD (Predicted cobalt transporter in Bacteroides_Porphyromonas): 4 of 11 genomes (BF2538, BACOVA_03267, BACUNI_02908, BVU_3101)
- nrdD2 (Ribonucleotide reductase of class III (anaerobic), large subunit (EC 1.17.4.2)): 4 of 11 genomes (BACOVA_00801, BVU_3105, BACDOR_02872, BACCELL_00566)
- nrdG2 (Ribonucleotide reductase of class III (anaerobic), activating protein (EC 1.97.1.4)): 4 of 11 genomes (BACOVA_00802, BVU_3106, BACDOR_02871, BACCELL_00567)
- btuB5 (Outer membrane vitamin B12 receptor BtuB): 4 of 11 genomes (BVU_3108, BACSTE_00632, BACDOR_02869, BACCELL_04594)
- btuN (Optional hypothetical component of the B12 transporter BtuN): 3 of 11 genomes (BF2542, BACUNI_02916, BACCELL_04588)
- btuS (B12-related chelatase BtuS): 3 of 11 genomes (BF2543, BACUNI_02917, BACCELL_04587)
- btuV (Predicted component of B12-related transporter): 2 of 11 genomes (BF2544, BACUNI_02918)
- btuT (Hypothetical transporter BtuT for various metalloporphyrins): 2 of 11 genomes (BF2545, BACUNI_02919)
- btuU (Predicted component of B12-related transporter): 2 of 11 genomes (BF2546, BACUNI_02920)
- cbiHC (Cobalt-precorrin-3b C17-methyltransferase / Cobalt-precorrin-8x methylmutase (EC 5.4.1.2)): 2 of 11 genomes (BF2547, BACSTE_00637)
- cbiET (Cobalt-precorrin-6y C5-methyltransferase (EC 2.1.1.-) / Cobalt-precorrin-6y C15-methyltransferase [decarboxylating] (EC 2.1.1.-)): 2 of 11 genomes (BF2548, BACSTE_00638)
- cbiGF (Cobalamin biosynthesis protein CbiG / Cobalt-precorrin-4 C11-methyltransferase (EC 2.1.1.133)): 2 of 11 genomes (BF2549, BACSTE_00639)
- cbiJD (Cobalt-precorrin-6x reductase (EC 1.3.1.54) / Cobalt-precorrin-6 synthase, anaerobic): 2 of 11 genomes (BF2550, BACSTE_00640)
- btuB3 (Outer membrane vitamin B12 receptor BtuB): 2 of 11 genomes (BACUNI_02913, BACCELL_04591)
- btuB (Outer membrane vitamin B12 receptor BtuB): 1 of 11 genomes (BF2541)
- cbiA (Cobyrinic acid A,C-diamide synthase): 1 of 11 genomes (BF2534)
- pduO (Cob(I)alamin adenosyltransferase PduO (EC 2.5.1.17)): 1 of 11 genomes (BF2533)
- metE (5-methyltetrahydropteroyltriglutamate--homocysteine methyltransferase (EC 2.1.1.14)): 1 of 11 genomes (BF2696)

Biological process: Cobalamin biosynthesis
Effector: Adenosylcobalamin
Regulator family: RF00174
